MNXR134482: 11-Deoxycortisol delta5-delat4-isomerase

Reaction: H(+) + 11-deoxycortisol + NADPH = 17alpha,21-dihydroxypregnenolone + NADP(+)
Mass and charge balanced.
Compounds:
- H(+) (MNXM1; mnx:PROTON), H, charge 1, SMILES [H+]
- 11-deoxycortisol (MNXM728289; chebi:28324), C21H30O4, charge 0, SMILES C[C@]12CCC(=O)C=C1CC[C@@H]1[C@@H]2CC[C@@]2(C)[C@H]1CC[C@]2(O)C(=O)CO
- NADPH (MNXM738702; chebi:57783), C21H26N7O17P3, charge -4, SMILES NC(=O)C1=CN([C@@H]2O[C@H](COP(=O)([O-])OP(=O)([O-])OC[C@H]3O[C@@H](N4C=NC5=C4N=CN=C5N)[C@H](OP(=O)([O-])[O-])[C@@H]3O)[C@@H](O)[C@H]2O)C=CC1
- 17alpha,21-dihydroxypregnenolone (MNXM3796; chebi:27832), C21H32O4, charge 0, SMILES C[C@]12CC[C@H](O)CC1=CC[C@@H]1[C@@H]2CC[C@@]2(C)[C@H]1CC[C@]2(O)C(=O)CO
- NADP(+) (MNXM5; chebi:58349), C21H25N7O17P3, charge -3, SMILES NC(=O)C1=CC=C[N+]([C@@H]2O[C@H](COP(=O)([O-])OP(=O)([O-])OC[C@H]3O[C@@H](N4C=NC5=C4N=CN=C5N)[C@H](OP(=O)([O-])[O-])[C@@H]3O)[C@@H](O)[C@H]2O)=C1
EC numbers: 1.1.1.145 (3beta-hydroxy-Delta(5)-steroid dehydrogenase); 5.3.3.1 (steroid Delta-isomerase)

The same reaction in each source database:
- ModelSEED rxn03319 (11-Deoxycortisol delta5-delat4-isomerase): NADPH + H+ + Cortodoxone = NADP + 17alpha,21-Dihydroxypregnenolone
